Class: enzyme

Members:
BR serine/threonine kinase 1: BRSK1 (BR serine/threonine kinase 1)
BR serine/threonine kinase 2: BRSK2 (BR serine/threonine kinase 2)

Target family: BRSK subfamily